EC 2.1.3.2: aspartate carbamoyltransferase (part 1 of 2)

Reaction catalysed:
- carbamoyl phosphate + L-aspartate = N-carbamoyl-L-aspartate + phosphate + H(+)
Other names: aspartate transcarbamylase; ATCase; carbamoylaspartotranskinase
Class: Transferases (EC 2.-.-.-) > Transferring one-carbon groups (EC 2.1.-.-) > Carboxy- and carbamoyltransferases (EC 2.1.3.-)
Rhea reactions: carbamoyl phosphate + L-aspartate = N-carbamoyl-L-aspartate + phosphate + H(+) (RHEA:20013)
Cofactors recorded on its proteins: Mg(2+) (11), Mn(2+) (11), Zn(2+) (7)
Pathways recorded on its proteins:
- Pyrimidine metabolism; UMP biosynthesis via de novo pathway; (S)-dihydroorotate from bicarbonate (734)

Swiss-Prot proteins (716 in 712 organisms):
- Acaryochloris marina (strain MBIC 11017): pyrB (B0CED7)
- Acetivibrio thermocellus (strain ATCC 27405 / DSM 1237 / JCM 9322 / NBRC 103400 / NCIMB 10682 / NRRL B-4536 / VPI 7372) (Clostridium thermocellum): pyrB (A3DE08)
- Acidiphilium cryptum (strain JF-5): pyrB (A5FWH1)
- Acidithiobacillus ferrooxidans (strain ATCC 23270 / DSM 14882 / CIP 104768 / NCIMB 8455) (Ferrobacillus ferrooxidans (strain ATCC 23270)): pyrB (B7JAG8)
- Acidithiobacillus ferrooxidans (strain ATCC 53993 / BNL-5-31) (Leptospirillum ferrooxidans (ATCC 53993)): pyrB (B5EQG3)
- Acidothermus cellulolyticus (strain ATCC 43068 / DSM 8971 / 11B): pyrB (A0LUG3)
- Acidovorax ebreus (strain TPSY) (Diaphorobacter sp. (strain TPSY)): pyrB (B9MF57)
- Acidovorax sp. (strain JS42): pyrB (A1WBQ7)
- Acinetobacter baumannii (strain AB0057): pyrB (B7IAG6)
- Acinetobacter baumannii (strain AB307-0294): pyrB (B7GWH6)
- Acinetobacter baumannii (strain ACICU): pyrB (B2HWY0)
- Acinetobacter baumannii (strain ATCC 17978 / DSM 105126 / CIP 53.77 / LMG 1025 / NCDC KC755 / 5377): pyrB (A3M3X6)
- Acinetobacter baumannii (strain AYE): pyrB (B0VAL3)
- Acinetobacter baumannii (strain SDF): pyrB (B0VLH2)
- Acinetobacter baylyi (strain ATCC 33305 / BD413 / ADP1): pyrB (Q6FCR5)
- Aeromonas hydrophila subsp. hydrophila (strain ATCC 7966 / DSM 30187 / BCRC 13018 / CCUG 14551 / JCM 1027 / KCTC 2358 / NCIMB 9240 / NCTC 8049): pyrB (A0KQG0)
- Aeromonas salmonicida (strain A449): pyrB (A4SHP8)
- Aeropyrum pernix (strain ATCC 700893 / DSM 11879 / JCM 9820 / NBRC 100138 / K1): pyrB (Q9YBD4)
- Afipia carboxidovorans (strain ATCC 49405 / DSM 1227 / KCTC 32145 / OM5) (Oligotropha carboxidovorans): pyrB (B6JFV4)
- Agrobacterium fabrum (strain C58 / ATCC 33970) (Agrobacterium tumefaciens (strain C58)): pyrB (Q8UFT9)
- Akkermansia muciniphila (strain ATCC BAA-835 / DSM 22959 / JCM 33894 / BCRC 81048 / CCUG 64013 / CIP 107961 / Muc): pyrB (B2ULR3)
- Albidiferax ferrireducens (strain ATCC BAA-621 / DSM 15236 / T118) (Rhodoferax ferrireducens): pyrB (Q21YN9)
- Alcanivorax borkumensis (strain ATCC 700651 / DSM 11573 / NCIMB 13689 / SK2): pyrB (Q0VTM5)
- Aliarcobacter butzleri (strain RM4018) (Arcobacter butzleri): pyrB (A8ERG2)
- Aliivibrio fischeri (strain ATCC 700601 / ES114) (Vibrio fischeri): pyrB (Q5E7U5)
- Aliivibrio fischeri (strain MJ11) (Vibrio fischeri): pyrB (B5F9P9)
- Aliivibrio salmonicida (strain LFI1238) (Vibrio salmonicida (strain LFI1238)): pyrB (B6EMS5)
- Alkalilimnicola ehrlichii (strain ATCC BAA-1101 / DSM 17681 / MLHE-1): pyrB (Q0ABT6)
- Alkaliphilus metalliredigens (strain QYMF): pyrB (A6TVR2)
- Alkaliphilus oremlandii (strain OhILAs) (Clostridium oremlandii (strain OhILAs)): pyrB (A8MIU1)
- Anaeromyxobacter dehalogenans (strain 2CP-C): pyrB (Q2IIB1)
- Anaeromyxobacter dehalogenans (strain ATCC BAA-258 / DSM 21875 / 2CP-1): pyrB (B8JAE9)
- Anaeromyxobacter sp. (strain Fw109-5): pyrB (A7HCE9)
- Anaeromyxobacter sp. (strain K): pyrB (B4UDQ3)
- Anaplasma marginale (strain St. Maries): pyrB (Q5PAN5)
- Anaplasma phagocytophilum (strain HZ): pyrB (Q2GKK3)
- Aquifex aeolicus (strain VF5): pyrB (O66726)
- Arabidopsis thaliana (Mouse-ear cress): PYRB (P49077)
- Archaeoglobus fulgidus (strain ATCC 49558 / DSM 4304 / JCM 9628 / NBRC 100126 / VC-16): pyrB (O30130)
- Aromatoleum aromaticum (strain DSM 19018 / LMG 30748 / EbN1) (Azoarcus sp. (strain EbN1)): pyrB (Q5P6I4)
- Arthrobacter sp. (strain FB24): pyrB (A0JX76)
- Aspergillus nidulans (strain FGSC A4 / ATCC 38163 / CBS 112.46 / NRRL 194 / M139) (Emericella nidulans): pyrABCN (O93937)
- Azoarcus olearius: pyrB (A1KB72)
- Azobacteroides pseudotrichonymphae genomovar. CFP2: pyrB (B6YRC6)
- Azorhizobium caulinodans (strain ATCC 43989 / DSM 5975 / JCM 20966 / LMG 6465 / NBRC 14845 / NCIMB 13405 / ORS 571): pyrB (A8ICW0)
- Azotobacter vinelandii (strain DJ / ATCC BAA-1303): pyrB (C1DI75)
- Bacillus anthracis: pyrB (Q81WE9)
- Bacillus anthracis (strain A0248): pyrB (C3P659)
- Bacillus anthracis (strain CDC 684 / NRRL 3495): pyrB (C3L737)
- Bacillus caldolyticus: pyrB (P41008)
- Bacillus cereus (strain 03BB102): pyrB (C1EPQ3)
- Bacillus cereus (strain AH187): pyrB (B7HLM3)
- Bacillus cereus (strain AH820): pyrB (B7JJX6)
- Bacillus cereus (strain ATCC 10987 / NRS 248): pyrB (Q732I0)
- Bacillus cereus (strain ATCC 14579 / DSM 31 / CCUG 7414 / JCM 2152 / NBRC 15305 / NCIMB 9373 / NCTC 2599 / NRRL B-3711): pyrB (Q819S0)
- Bacillus cereus (strain B4264): pyrB (B7H6M5)
- Bacillus cereus (strain G9842): pyrB (B7IUP9)
- Bacillus cereus (strain Q1): pyrB (B9IVW6)
- Bacillus cereus (strain ZK / E33L): pyrB (Q636D7)
- Bacillus cytotoxicus (strain DSM 22905 / CIP 110041 / 391-98 / NVH 391-98): pyrB (A7GRL4)
- Bacillus licheniformis (strain ATCC 14580 / DSM 13 / JCM 2505 / CCUG 7422 / NBRC 12200 / NCIMB 9375 / NCTC 10341 / NRRL NRS-1264 / Gibson 46): pyrB (Q65JV0)
- Bacillus mycoides (strain KBAB4) (Bacillus weihenstephanensis): pyrB (A9VTC9)
- Bacillus pumilus (strain SAFR-032): pyrB (A8FD14)
- Bacillus subtilis (strain 168): pyrB (P05654)
- Bacillus thuringiensis (strain Al Hakam): pyrB (A0RHR1)
- Bacillus thuringiensis subsp. konkukian (strain 97-27): pyrB (Q6HES5)
- Bacillus velezensis (strain DSM 23117 / BGSC 10A6 / LMG 26770 / FZB42) (Bacillus amyloliquefaciens subsp. plantarum): pyrB (A7Z4G9)
- Bacteroides fragilis (strain ATCC 25285 / DSM 2151 / CCUG 4856 / JCM 11019 / LMG 10263 / NCTC 9343 / Onslow / VPI 2553 / EN-2): pyrB (Q5LD54)
- Bacteroides fragilis (strain YCH46): pyrB (Q64U74)
- Bacteroides thetaiotaomicron (strain ATCC 29148 / DSM 2079 / JCM 5827 / CCUG 10774 / NCTC 10582 / VPI-5482 / E50): pyrB (Q8A9S3)
- Bartonella bacilliformis (strain ATCC 35685 / KC583 / Herrer 020/F12,63): pyrB (A1UT24)
- Bartonella henselae (strain ATCC 49882 / DSM 28221 / CCUG 30454 / Houston 1) (Rochalimaea henselae): pyrB (Q6G3F3)
- Bartonella quintana (strain Toulouse) (Rochalimaea quintana): pyrB (Q6FZS5)
- Bartonella tribocorum (strain DSM 28219 / CCUG 45778 / CIP 105476 / IBS 506): pyrB (A9IU46)
- Baumannia cicadellinicola subsp. Homalodisca coagulata: pyrB (Q1LTK6)
- Beijerinckia indica subsp. indica (strain ATCC 9039 / DSM 1715 / NCIMB 8712): pyrB (B2IEN5)
- Beutenbergia cavernae (strain ATCC BAA-8 / DSM 12333 / CCUG 43141 / JCM 11478 / NBRC 16432 / NCIMB 13614 / HKI 0122): pyrB (C5C683)
- Bifidobacterium adolescentis (strain ATCC 15703 / DSM 20083 / NCTC 11814 / E194a): pyrB (A1A1F7)
- Bifidobacterium longum (strain DJO10A): pyrB (B3DS61)
- Bifidobacterium longum (strain NCC 2705): pyrB (Q8G655)
- Bifidobacterium longum subsp. infantis (strain ATCC 15697 / DSM 20088 / JCM 1222 / NCTC 11817 / S12): pyrB (B7GRV4)
- Bordetella bronchiseptica (strain ATCC BAA-588 / NCTC 13252 / RB50) (Alcaligenes bronchisepticus): pyrB (Q7WF77)
- Bordetella parapertussis (strain 12822 / ATCC BAA-587 / NCTC 13253): pyrB (Q7W3U7)
- Bordetella pertussis (strain Tohama I / ATCC BAA-589 / NCTC 13251): pyrB (Q7W044)
- Brachyspira hyodysenteriae (strain ATCC 49526 / WA1): pyrB (C0QVX1)
- Bradyrhizobium diazoefficiens (strain JCM 10833 / BCRC 13528 / IAM 13628 / NBRC 14792 / USDA 110): pyrB (Q89K19)
- Bradyrhizobium sp. (strain BTAi1 / ATCC BAA-1182): pyrB (A5EKQ8)
- Bradyrhizobium sp. (strain ORS 278): pyrB (A4YWG4)
- Brucella abortus (strain 2308): pyrB (Q2YKL8)
- Brucella abortus (strain S19): pyrB (B2SB57)
- Brucella abortus biovar 1 (strain 9-941): pyrB (Q577Z8)
- Brucella anthropi (strain ATCC 49188 / DSM 6882 / CCUG 24695 / JCM 21032 / LMG 3331 / NBRC 15819 / NCTC 12168 / Alc 37) (Ochrobactrum anthropi): pyrB (A6X568)
- Brucella canis (strain ATCC 23365 / NCTC 10854 / RM-666): pyrB (A9MBN9)
- Brucella melitensis biotype 1 (strain ATCC 23456 / CCUG 17765 / NCTC 10094 / 16M): pyrB (P65611)
- Brucella melitensis biotype 2 (strain ATCC 23457): pyrB (C0RLC0)
- Brucella ovis (strain ATCC 25840 / 63/290 / NCTC 10512): pyrB (A5VUT1)
- Brucella suis (strain ATCC 23445 / NCTC 10510): pyrB (A9WYR8)
- Brucella suis biovar 1 (strain 1330): pyrB (P65612)
- Buchnera aphidicola subsp. Acyrthosiphon pisum (strain 5A): pyrB (B8D9F4)
- Buchnera aphidicola subsp. Acyrthosiphon pisum (strain APS) (Acyrthosiphon pisum symbiotic bacterium): pyrB (P57450)
- Buchnera aphidicola subsp. Acyrthosiphon pisum (strain Tuc7): pyrB (B8D7Q6)
- Buchnera aphidicola subsp. Schizaphis graminum (strain Sg): pyrB (Q8K9H9)
- Burkholderia ambifaria (strain ATCC BAA-244 / DSM 16087 / CCUG 44356 / LMG 19182 / AMMD) (Burkholderia cepacia (strain AMMD)): pyrB (Q0BHS4)
- Burkholderia ambifaria (strain MC40-6): pyrB (B1YU30)
- Burkholderia cenocepacia (strain ATCC BAA-245 / DSM 16553 / LMG 16656 / NCTC 13227 / J2315 / CF5610) (Burkholderia cepacia (strain J2315)): pyrB (B4ECT0)
- Burkholderia cenocepacia (strain HI2424): pyrB (A0K543)
- Burkholderia lata (strain ATCC 17760 / DSM 23089 / LMG 22485 / NCIMB 9086 / R18194 / 383): pyrB (Q39J02)
- Burkholderia mallei (strain ATCC 23344): pyrB (Q62I89)
- Burkholderia mallei (strain NCTC 10229): pyrB (A2S9T2)
- Burkholderia mallei (strain NCTC 10247): pyrB (A3MMA7)
- Burkholderia mallei (strain SAVP1): pyrB (A1V206)
- Burkholderia multivorans (strain ATCC 17616 / 249): pyrB (A9AFI4)
- Burkholderia orbicola (strain AU 1054): pyrB (Q1BYK8)
- Burkholderia orbicola (strain MC0-3): pyrB (B1JWP2)
- Burkholderia pseudomallei (strain 1106a): pyrB (A3NYG2)
- Burkholderia pseudomallei (strain 1710b): pyrB (Q3JPG4)
- Burkholderia pseudomallei (strain 668): pyrB (A3NCQ0)
- Burkholderia pseudomallei (strain K96243): pyrB (Q63RI2)
- Burkholderia thailandensis (strain ATCC 700388 / DSM 13276 / CCUG 48851 / CIP 106301 / E264): pyrB (Q2SYI8)
- Burkholderia vietnamiensis (strain G4 / LMG 22486) (Burkholderia cepacia (strain R1808)): pyrB (A4JC10)
- Caenorhabditis elegans: pyr-1 (Q18990)
- Caldanaerobacter subterraneus subsp. tengcongensis (strain DSM 15242 / JCM 11007 / NBRC 100824 / MB4) (Thermoanaerobacter tengcongensis): pyrB (Q8R9R5)
- Caldicellulosiruptor bescii (strain ATCC BAA-1888 / DSM 6725 / KCTC 15123 / Z-1320) (Anaerocellum thermophilum): pyrB (B9MS21)
- Caldicellulosiruptor saccharolyticus (strain ATCC 43494 / DSM 8903 / Tp8T 6331): pyrB (A4XKT1)
- Caldivirga maquilingensis (strain ATCC 700844 / DSM 13496 / JCM 10307 / IC-167): pyrB (A8MAC7)
- Campylobacter concisus (strain 13826): pyrB (A7ZEC2)
- Campylobacter curvus (strain 525.92): pyrB (A7GXT8)
- Campylobacter fetus subsp. fetus (strain 82-40): pyrB (A0RQX6)
- Campylobacter hominis (strain ATCC BAA-381 / DSM 21671 / CCUG 45161 / LMG 19568 / NCTC 13146 / CH001A): pyrB (A7I1Y4)
- Campylobacter jejuni (strain RM1221): pyrB (Q5HU06)
- Campylobacter jejuni subsp. doylei (strain ATCC BAA-1458 / RM4099 / 269.97): pyrB (A7H2Q9)
- Campylobacter jejuni subsp. jejuni serotype O:2 (strain ATCC 700819 / NCTC 11168): pyrB (Q9PNJ6)
- Campylobacter jejuni subsp. jejuni serotype O:23/36 (strain 81-176): pyrB (A1W085)
- Campylobacter jejuni subsp. jejuni serotype O:6 (strain 81116 / NCTC 11828): pyrB (A8FMF1)
- Campylobacter lari (strain RM2100 / D67 / ATCC BAA-1060): pyrB (B9KCT6)
- Carboxydothermus hydrogenoformans (strain ATCC BAA-161 / DSM 6008 / Z-2901): pyrB (Q3AC00)
- Caulobacter sp. (strain K31): pyrB (B0T190)
- Caulobacter vibrioides (strain ATCC 19089 / CIP 103742 / CB 15) (Caulobacter crescentus): pyrB (Q9A5K4)
- Cellvibrio japonicus (strain Ueda107) (Pseudomonas fluorescens subsp. cellulosa): pyrB (B3PKF2)
- Cenarchaeum symbiosum (strain A): pyrB (A0RXJ5)
- Cereibacter sphaeroides (strain ATCC 17023 / DSM 158 / JCM 6121 / CCUG 31486 / LMG 2827 / NBRC 12203 / NCIMB 8253 / ATH 2.4.1.) (Rhodobacter sphaeroides): pyrB (Q3IZ49)
- Cereibacter sphaeroides (strain ATCC 17025 / ATH 2.4.3) (Rhodobacter sphaeroides): pyrB (A4WP19)
- Cereibacter sphaeroides (strain ATCC 17029 / ATH 2.4.9) (Rhodobacter sphaeroides): pyrB (A3PN48)
- Cereibacter sphaeroides (strain KD131 / KCTC 12085) (Rhodobacter sphaeroides): pyrB (B9KNE8)
- Chelativorans sp. (strain BNC1): pyrB (Q11IM0)
- Chlorobaculum parvum (strain DSM 263 / NCIMB 8327) (Chlorobium vibrioforme subsp. thiosulfatophilum): pyrB (B3QQ34)
- Chlorobaculum tepidum (strain ATCC 49652 / DSM 12025 / NBRC 103806 / TLS) (Chlorobium tepidum): pyrB (Q8KBI7)
- Chlorobium chlorochromatii (strain CaD3): pyrB (Q3AQY1)
- Chlorobium limicola (strain DSM 245 / NBRC 103803 / 6330): pyrB (B3EEL7)
- Chlorobium luteolum (strain DSM 273 / BCRC 81028 / 2530) (Pelodictyon luteolum): pyrB (Q3B5K1)
- Chlorobium phaeobacteroides (strain DSM 266 / SMG 266 / 2430): pyrB (A1BEE6)
- Chlorobium phaeovibrioides (strain DSM 265 / 1930) (Prosthecochloris vibrioformis (strain DSM 265)): pyrB (A4SDL1)
- Chloroflexus aggregans (strain MD-66 / DSM 9485): pyrB (B8G8T0)
- Chloroflexus aurantiacus (strain ATCC 29364 / DSM 637 / Y-400-fl): pyrB (B9LFU5)
- Chloroflexus aurantiacus (strain ATCC 29366 / DSM 635 / J-10-fl): pyrB (A9WDU7)
- Christiangramia forsetii (strain DSM 17595 / CGMCC 1.15422 / KT0803) (Gramella forsetii): pyrB (A0M2G8)
- Chromobacterium violaceum (strain ATCC 12472 / DSM 30191 / JCM 1249 / CCUG 213 / NBRC 12614 / NCIMB 9131 / NCTC 9757 / MK): pyrB (Q7P145)
- Citrifermentans bemidjiense (strain ATCC BAA-1014 / DSM 16622 / JCM 12645 / Bem) (Geobacter bemidjiensis): pyrB (B5EB49)
- Citrobacter koseri (strain ATCC BAA-895 / CDC 4225-83 / SGSC4696): pyrB (A8AMC8)
- Clavibacter michiganensis subsp. michiganensis (strain NCPPB 382): pyrB (A5CRX9)
- Clavibacter sepedonicus (Clavibacter michiganensis subsp. sepedonicus): pyrB (B0REW3)
- Clostridioides difficile (strain 630) (Peptoclostridium difficile): pyrB (Q18CS8)
- Clostridium acetobutylicum (strain ATCC 824 / DSM 792 / JCM 1419 / IAM 19013 / LMG 5710 / NBRC 13948 / NRRL B-527 / VKM B-1787 / 2291 / W): pyrB (Q97FS3)
- Clostridium beijerinckii (strain ATCC 51743 / NCIMB 8052) (Clostridium acetobutylicum): pyrB (A6LS54)
- Clostridium botulinum (strain 657 / Type Ba4): pyrB (C3KU87)
- Clostridium botulinum (strain ATCC 19397 / Type A): pyrB (A7FYJ2)
- Clostridium botulinum (strain Alaska E43 / Type E3): pyrB (B2UW93)
- Clostridium botulinum (strain Eklund 17B / Type B): pyrB (B2TNG3)
- Clostridium botulinum (strain Hall / ATCC 3502 / NCTC 13319 / Type A): pyrB (A5I6X1)
- Clostridium botulinum (strain Kyoto / Type A2): pyrB (C1FLB6)
- Clostridium botulinum (strain Langeland / NCTC 10281 / Type F): pyrB (A7GII2)
- Clostridium botulinum (strain Loch Maree / Type A3): pyrB (B1L1E7)
- Clostridium botulinum (strain Okra / Type B1): pyrB (B1INE7)
- Clostridium kluyveri (strain ATCC 8527 / DSM 555 / NBRC 12016 / NCIMB 10680 / K1): pyrB (A5N2L8)
- Clostridium kluyveri (strain NBRC 12016): pyrB (B9E695)
- Clostridium novyi (strain NT): pyrB (A0Q2N5)
- Clostridium perfringens (strain 13 / Type A): pyrB (Q8XL59)
- Clostridium perfringens (strain ATCC 13124 / DSM 756 / JCM 1290 / NCIMB 6125 / NCTC 8237 / Type A): pyrB (Q0TRA8)
- Clostridium perfringens (strain SM101 / Type A): pyrB (Q0STN4)
- Coprothermobacter proteolyticus (strain ATCC 35245 / DSM 5265 / OCM 4 / BT): pyrB (B5YA17)
- Corynebacterium aurimucosum (strain ATCC 700975 / DSM 44827 / CIP 107346 / CN-1) (Corynebacterium nigricans): pyrB (C3PG15)
- Corynebacterium diphtheriae (strain ATCC 700971 / NCTC 13129 / Biotype gravis): pyrB (Q6NH13)
- Corynebacterium efficiens (strain DSM 44549 / YS-314 / AJ 12310 / JCM 11189 / NBRC 100395): pyrB (Q8FT39)
- Corynebacterium glutamicum (strain ATCC 13032 / DSM 20300 / JCM 1318 / BCRC 11384 / CCUG 27702 / LMG 3730 / NBRC 12168 / NCIMB 10025 / NRRL B-2784 / 534): pyrB (Q8NQ38)
- Corynebacterium glutamicum (strain R): pyrB (A4QEI7)
- Corynebacterium jeikeium (strain K411): pyrB (Q4JVG8)
- Corynebacterium kroppenstedtii (strain DSM 44385 / JCM 11950 / CIP 105744 / CCUG 35717): pyrB (C4LIU1)
- Corynebacterium urealyticum (strain ATCC 43042 / DSM 7109): pyrB (B1VDM8)
- Coxiella burnetii (strain CbuG_Q212) (Coxiella burnetii (strain Q212)): pyrB (B6J3V8)
- Coxiella burnetii (strain CbuK_Q154) (Coxiella burnetii (strain Q154)): pyrB (B6J6M5)
- Coxiella burnetii (strain Dugway 5J108-111): pyrB (A9KDE9)
- Coxiella burnetii (strain RSA 331 / Henzerling II): pyrB (A9NBU3)
- Coxiella burnetii (strain RSA 493 / Nine Mile phase I): pyrB (Q83A16)
- Cronobacter sakazakii (strain ATCC BAA-894) (Enterobacter sakazakii): pyrB (A7MQG0)
- Cupriavidus metallidurans (strain ATCC 43123 / DSM 2839 / NBRC 102507 / CH34) (Ralstonia metallidurans): pyrB (Q1LJR3)
- Cupriavidus necator (strain ATCC 17699 / DSM 428 / KCTC 22496 / NCIMB 10442 / H16 / Stanier 337) (Ralstonia eutropha): pyrB (Q0K7N2)
- Cupriavidus pinatubonensis (strain JMP 134 / LMG 1197) (Cupriavidus necator (strain JMP 134)): pyrB (Q474U3)
- Cupriavidus taiwanensis (strain DSM 17343 / BCRC 17206 / CCUG 44338 / CIP 107171 / LMG 19424 / R1) (Ralstonia taiwanensis (strain LMG 19424)): pyrB (B3R5Y0)
- Cutibacterium acnes (strain DSM 16379 / KPA171202) (Propionibacterium acnes): pyrB (Q6A917)
- Cytophaga hutchinsonii (strain ATCC 33406 / DSM 1761 / CIP 103989 / NBRC 15051 / NCIMB 9469 / D465): pyrB (Q11YY8)
- Dechloromonas aromatica (strain RCB): pyrB (Q478W3)
- Dehalococcoides mccartyi (strain ATCC BAA-2100 / JCM 16839 / KCTC 5957 / BAV1): pyrB (A5FQE1)
- Dehalococcoides mccartyi (strain ATCC BAA-2266 / KCTC 15142 / 195) (Dehalococcoides ethenogenes (strain 195)): pyrB (Q3Z787)
- Dehalococcoides mccartyi (strain CBDB1): pyrB (Q3ZY97)
- Deinococcus geothermalis (strain DSM 11300 / CIP 105573 / AG-3a): pyrB (Q1J129)
- Deinococcus radiodurans (strain ATCC 13939 / DSM 20539 / JCM 16871 / CCUG 27074 / LMG 4051 / NBRC 15346 / NCIMB 9279 / VKM B-1422 / R1): pyrB (Q9RVC0)
- Delftia acidovorans (strain DSM 14801 / SPH-1): pyrB (A9BY86)
- Desulfitobacterium hafniense (strain DSM 10664 / DCB-2): pyrB (B8FT13)
- Desulfitobacterium hafniense (strain Y51): pyrB (Q24TJ1)
- Desulforamulus reducens (strain ATCC BAA-1160 / DSM 100696 / MI-1) (Desulfotomaculum reducens): pyrB (A4J555)
- Desulforapulum autotrophicum (strain ATCC 43914 / DSM 3382 / VKM B-1955 / HRM2) (Desulfobacterium autotrophicum): pyrB (C0QJ55)
- Desulforudis audaxviator (strain MP104C): pyrB (B1I4N1)
- Desulfosudis oleivorans (strain DSM 6200 / JCM 39069 / Hxd3) (Desulfococcus oleovorans): pyrB (A8ZU12)
- Desulfotalea psychrophila (strain LSv54 / DSM 12343): pyrB (Q6AS40)
- Desulfovibrio desulfuricans (strain ATCC 27774 / DSM 6949 / MB): pyrB (B8J2A8)
- Dichelobacter nodosus (strain VCS1703A): pyrB (A5EVP6)
- Dictyostelium discoideum (Social amoeba): pyr1-3 (P20054)
- Dinoroseobacter shibae (strain DSM 16493 / NCIMB 14021 / DFL 12): pyrB (A8LL75)
- Drosophila melanogaster (Fruit fly): r (P05990)
- Ectopseudomonas mendocina (strain ymp) (Pseudomonas mendocina): pyrB (A4XPA4)
- Ehrlichia canis (strain Jake): pyrB (Q3YS44)
- Ehrlichia chaffeensis (strain ATCC CRL-10679 / Arkansas): pyrB (Q2GGK2)
- Ehrlichia ruminantium (strain Gardel): pyrB (Q5FGW9)
- Ehrlichia ruminantium (strain Welgevonden): pyrB (Q5HBA3)
- Endomicrobium trichonymphae: pyrB (B1GYY8)
- Enterobacter sp. (strain 638): pyrB (A4W605)
- Enterococcus faecalis (strain ATCC 700802 / V583): pyrB (Q9L4T8)
- Erythrobacter litoralis (strain HTCC2594): pyrB (Q2NDE3)
- Escherichia coli (strain 55989 / EAEC): pyrB (B7LCV3)
- Escherichia coli (strain ATCC 8739 / DSM 1576 / NBRC 3972 / NCIMB 8545 / WDCM 00012 / Crooks): pyrB (B1ISW0)
- Escherichia coli (strain K12 / DH10B): pyrB (B1XEM6)
- Escherichia coli (strain K12 / MC4100 / BW2952): pyrB (C4ZRB8)
- Escherichia coli (strain K12): pyrB (P0A786)
- Escherichia coli (strain SE11): pyrB (B6I2F9)
- Escherichia coli (strain SMS-3-5 / SECEC): pyrB (B1LRD2)
- Escherichia coli (strain UTI89 / UPEC): pyrB (Q1R309)
- Escherichia coli O127:H6 (strain E2348/69 / EPEC): pyrB (B7UQQ5)
- Escherichia coli O139:H28 (strain E24377A / ETEC): pyrB (A7ZVC7)
- Escherichia coli O157:H7: pyrB (P0A788)
- Escherichia coli O157:H7 (strain EC4115 / EHEC): pyrB (B5Z3K3)
- Escherichia coli O17:K52:H18 (strain UMN026 / ExPEC): pyrB (B7NGH8)
- Escherichia coli O1:K1 / APEC: pyrB (A1AJF0)
- Escherichia coli O45:K1 (strain S88 / ExPEC): pyrB (B7MLQ3)
- Escherichia coli O6:H1 (strain CFT073 / ATCC 700928 / UPEC): pyrB (P0A787)
- Escherichia coli O6:K15:H31 (strain 536 / UPEC): pyrB (Q0T9E3)
- Escherichia coli O7:K1 (strain IAI39 / ExPEC): pyrB (B7NUG1)
- Escherichia coli O8 (strain IAI1): pyrB (B7M9K5)
- Escherichia coli O81 (strain ED1a): pyrB (B7MTC3)
- Escherichia coli O9:H4 (strain HS): pyrB (A8A803)
- Escherichia fergusonii (strain ATCC 35469 / DSM 13698 / CCUG 18766 / IAM 14443 / JCM 21226 / LMG 7866 / NBRC 102419 / NCTC 12128 / CDC 0568-73): pyrB (B7LMR8)
- Finegoldia magna (strain ATCC 29328 / DSM 20472 / WAL 2508) (Peptostreptococcus magnus): pyrB (B0S198)
- Flavobacterium johnsoniae (strain ATCC 17061 / DSM 2064 / JCM 8514 / BCRC 14874 / CCUG 350202 / NBRC 14942 / NCIMB 11054 / UW101) (Cytophaga johnsonae): pyrB (A5FB79)
- Flavobacterium psychrophilum (strain ATCC 49511 / DSM 21280 / CIP 103535 / JIP02/86): pyrB (A6H0I8)
- Frankia alni (strain DSM 45986 / CECT 9034 / ACN14a): pyrB (Q0RF77)
- Frankia casuarinae (strain DSM 45818 / CECT 9043 / HFP020203 / CcI3): pyrB (Q2J833)
- Fusobacterium nucleatum subsp. nucleatum (strain ATCC 25586 / DSM 15643 / BCRC 10681 / CIP 101130 / JCM 8532 / KCTC 2640 / LMG 13131 / VPI 4355): pyrB (Q8RG89)
- Gemmatimonas aurantiaca (strain DSM 14586 / JCM 11422 / NBRC 100505 / T-27): pyrB (C1A8J7)
- Geobacillus kaustophilus (strain HTA426): pyrB (Q5L0U6)
- Geobacillus sp. (strain WCH70): pyrB (C5D8P7)
- Geobacillus thermodenitrificans (strain NG80-2): pyrB (A4IM30)
- Geobacter metallireducens (strain ATCC 53774 / DSM 7210 / GS-15): pyrB (Q39US4)
- Geobacter sp. (strain M21): pyrB (C6DZ52)
- Geobacter sulfurreducens (strain ATCC 51573 / DSM 12127 / PCA): pyrB (Q74DP5)
- Geotalea daltonii (strain DSM 22248 / JCM 15807 / FRC-32) (Geobacter daltonii): pyrB (B9M4S3)
- Geotalea uraniireducens (strain Rf4) (Geobacter uraniireducens): pyrB (A5GF41)
- Gillisella ampelina (strain ATCC BAA-846 / DSM 112012 / S4) (Agrobacterium vitis): pyrB (B9JVI4)
- Gloeobacter violaceus (strain ATCC 29082 / PCC 7421): pyrB (Q7NCV1)
- Gluconacetobacter diazotrophicus (strain ATCC 49037 / DSM 5601 / CCUG 37298 / CIP 103539 / LMG 7603 / PAl5): pyrB (A9GZR7)
- Gluconobacter oxydans (strain 621H) (Gluconobacter suboxydans): pyrB (Q5FRG8)
- Granulibacter bethesdensis (strain ATCC BAA-1260 / CGDNIH1): pyrB (Q0BTZ5)
- Hahella chejuensis (strain KCTC 2396): pyrB (Q2SPG7)
- Halalkalibacterium halodurans (strain ATCC BAA-125 / DSM 18197 / FERM 7344 / JCM 9153 / C-125) (Bacillus halodurans): pyrB (Q9K9V6)
- Haloarcula marismortui (strain ATCC 43049 / DSM 3752 / JCM 8966 / VKM B-1809) (Halobacterium marismortui): pyrB (Q5V2T3)
- Halobacterium salinarum (strain ATCC 700922 / JCM 11081 / NRC-1) (Halobacterium halobium): pyrB (Q9HHN4)
- Haloquadratum walsbyi (strain DSM 16790 / HBSQ001): pyrB (Q18J05)
- Halorhodospira halophila (strain DSM 244 / SL1) (Ectothiorhodospira halophila (strain DSM 244 / SL1)): pyrB (A1WVK5)
- Halorubrum lacusprofundi (strain ATCC 49239 / DSM 5036 / JCM 8891 / ACAM 34): pyrB (B9LND9)
- Halothermothrix orenii (strain H 168 / OCM 544 / DSM 9562): pyrB (B8CWM4)
- Hamiltonella defensa subsp. Acyrthosiphon pisum (strain 5AT): pyrB (C4K7I6)
- Helicobacter acinonychis (strain Sheeba): pyrB (Q17XN9)
- Helicobacter hepaticus (strain ATCC 51449 / 3B1): pyrB (Q7VIT3)
- Helicobacter pylori (strain ATCC 700392 / 26695) (Campylobacter pylori): pyrB (O25716)
- Helicobacter pylori (strain DSM 105292 / G27): pyrB (B5ZAD2)
- Helicobacter pylori (strain HPAG1): pyrB (Q1CUE2)
- Helicobacter pylori (strain J99 / ATCC 700824) (Campylobacter pylori J99): pyrB (Q9ZM81)
- Helicobacter pylori (strain P12): pyrB (B6JKT9)
- Helicobacter pylori (strain Shi470): pyrB (B2USJ6)
- Heliobacterium modesticaldum (strain ATCC 51547 / Ice1): pyrB (B0TGQ3)
- Herminiimonas arsenicoxydans: pyrB (A4G8L8)
- Homo sapiens (Human): CAD (P27708)
- Hydrogenovibrio crunogenus (strain DSM 25203 / XCL-2) (Thiomicrospira crunogena): pyrB (Q31EK2)
- Hyperthermus butylicus (strain DSM 5456 / JCM 9403 / PLM1-5): pyrB (A2BJ24)
- Hyphomonas neptunium (strain ATCC 15444): pyrB (Q0BZU6)
- Ignicoccus hospitalis (strain KIN4/I / DSM 18386 / JCM 14125): pyrB (A8A8H6)
- Jannaschia sp. (strain CCS1): pyrB (Q28KE3)
- Janthinobacterium sp. (strain Marseille) (Minibacterium massiliensis): pyrB (A6T290)
- Kineococcus radiotolerans (strain ATCC BAA-149 / DSM 14245 / SRS30216): pyrB (A6WCD0)
- Klebsiella pneumoniae subsp. pneumoniae (strain ATCC 700721 / MGH 78578): pyrB (A6THH4)
- Klebsiella variicola (strain 342) (Klebsiella pneumoniae): pyrB (B5Y2U6)
- Korarchaeum cryptofilum (strain OPF8): pyrB (B1L385)
- Koribacter versatilis (strain Ellin345): pyrB (Q1IHT1)
- Lachnoclostridium phytofermentans (strain ATCC 700394 / DSM 18823 / ISDg) (Clostridium phytofermentans): pyrB (A9KNJ3)
- Lacticaseibacillus paracasei (strain ATCC 334 / BCRC 17002 / CCUG 31169 / CIP 107868 / KCTC 3260 / NRRL B-441) (Lactobacillus paracasei): pyrB (Q038Y9)
- Lactiplantibacillus plantarum (strain ATCC BAA-793 / NCIMB 8826 / WCFS1) (Lactobacillus plantarum): pyrB (P77883)
- Lactobacillus acidophilus (strain ATCC 700396 / NCK56 / N2 / NCFM): pyrB (Q5FJB7)
- Lactobacillus delbrueckii subsp. bulgaricus (strain ATCC 11842 / DSM 20081 / BCRC 10696 / JCM 1002 / NBRC 13953 / NCIMB 11778 / NCTC 12712 / WDCM 00102 / Lb 14): pyrB (Q1G866)
- Lactobacillus delbrueckii subsp. bulgaricus (strain ATCC BAA-365 / Lb-18): pyrB (Q047M5)
- Lactobacillus gasseri (strain ATCC 33323 / DSM 20243 / BCRC 14619 / CIP 102991 / JCM 1131 / KCTC 3163 / NCIMB 11718 / NCTC 13722 / AM63): pyrB (Q043A9)
- Lactobacillus helveticus (strain DPC 4571): pyrB (A8YVZ6)
- Lactobacillus johnsonii (strain CNCM I-12250 / La1 / NCC 533): pyrB (Q74J31)
- Lactobacillus leichmannii: pyrB (Q60252)
- Lactococcus lactis subsp. cremoris (strain MG1363): pyrB (Q9L4N6)
- Lactococcus lactis subsp. cremoris (strain SK11): pyrB (Q02XW6)
- Lactococcus lactis subsp. lactis (strain IL1403) (Streptococcus lactis): pyrB (Q9CF79)
- Laribacter hongkongensis (strain HLHK9): pyrB (C1D9A7)
- Latilactobacillus sakei subsp. sakei (strain 23K) (Lactobacillus sakei subsp. sakei): pyrB (Q38X27)
- Lawsonia intracellularis (strain PHE/MN1-00): pyrB (Q1MQ55)
- Legionella pneumophila (strain Corby): pyrB (A5IGX6)
- Legionella pneumophila (strain Lens): pyrB (Q5WYW3)
- Legionella pneumophila (strain Paris): pyrB (Q5X7G7)
- Legionella pneumophila subsp. pneumophila (strain Philadelphia 1 / ATCC 33152 / DSM 7513): pyrB (Q5ZXZ2)
- Leifsonia xyli subsp. xyli (strain CTCB07): pyrB (Q6AF88)
- Leptospira biflexa serovar Patoc (strain Patoc 1 / ATCC 23582 / Paris): pyrB (B0SMK5)
- Leptospira biflexa serovar Patoc (strain Patoc 1 / Ames): pyrB (B0SEH6)
- Leptospira borgpetersenii serovar Hardjo-bovis (strain JB197): pyrB (Q04UL7)
- Leptospira borgpetersenii serovar Hardjo-bovis (strain L550): pyrB (Q04YW0)
- Leptospira interrogans serogroup Icterohaemorrhagiae serovar Lai (strain 56601): pyrB (Q8F812)
- Leptospira interrogans serogroup Icterohaemorrhagiae serovar copenhageni (strain Fiocruz L1-130): pyrB (Q72NJ5)
- Leptothrix cholodnii (strain ATCC 51168 / LMG 8142 / SP-6) (Leptothrix discophora (strain SP-6)): pyrB (B1Y8E7)
- Leuconostoc citreum (strain KM20): pyrB (B1MZ77)
- Leuconostoc mesenteroides subsp. mesenteroides (strain ATCC 8293 / DSM 20343 / BCRC 11652 / CCM 1803 / JCM 6124 / NCDO 523 / NBRC 100496 / NCIMB 8023 / NCTC 12954 / NRRL B-1118 / 37Y): pyrB (Q03WW4)
- Ligilactobacillus salivarius (strain UCC118) (Lactobacillus salivarius): pyrB (Q1WVB2)
- Limosilactobacillus reuteri (strain DSM 20016) (Lactobacillus reuteri): pyrB (A5VHS1)
- Limosilactobacillus reuteri subsp. reuteri (strain JCM 1112) (Lactobacillus reuteri): pyrB (B2G5A1)
- Listeria innocua serovar 6a (strain ATCC BAA-680 / CLIP 11262): pyrB (Q92AH0)
- Listeria monocytogenes serotype 4a (strain HCC23): pyrB (B8DDR4)
- Listeria monocytogenes serotype 4b (strain CLIP80459): pyrB (C1KWD7)
- Listeria monocytogenes serotype 4b (strain F2365): pyrB (Q71YH8)
- Listeria monocytogenes serovar 1/2a (strain ATCC BAA-679 / EGD-e): pyrB (Q8Y662)
- Listeria welshimeri serovar 6b (strain ATCC 35897 / DSM 20650 / CCUG 15529 / CIP 8149 / NCTC 11857 / SLCC 5334 / V8): pyrB (A0AJU3)
- Macrococcoides caseolyticum (strain JCSC5402) (Macrococcus caseolyticus): pyrB (B9EB66)
- Magnetococcus marinus (strain ATCC BAA-1437 / JCM 17883 / MC-1): pyrB (A0L3T9)
- Malacoplasma penetrans (strain HF-2) (Mycoplasma penetrans): pyrB (Q8EUX9)
- Maricaulis maris (strain MCS10) (Caulobacter maris): pyrB (Q0ANY2)
- Marinobacter nauticus (strain ATCC 700491 / DSM 11845 / VT8) (Marinobacter aquaeolei): pyrB (A1U761)
- Marinomonas sp. (strain MWYL1): pyrB (A6VSP9)
- Mesocricetus auratus (Golden hamster): CAD (P08955)
- Mesorhizobium japonicum (strain LMG 29417 / CECT 9101 / MAFF 303099) (Mesorhizobium loti (strain MAFF 303099)): pyrB (Q98M86)
